Caption: DKK3’s inhibition of the JAK/STAT signaling pathway. STAT, signal transducer and activator of transcription
Paper: WIF1 and DKK3 in prostate cancer: from molecular pathways to therapeutic targets: a narrative review. Zhiliang Xia, et al. Transl Androl Urol. 2024 Nov 28;13(11). PMC11650354, F8
Pathway figure: DKK3’s inhibition of the JAK/STAT signaling pathway
